Organism: Burkholderia pseudomallei (strain 1710b)

Member: tRNA-cytidine(32) 2-sulfurtransferase, gene ttcA (BURPS1710b_0519), UniProt Q3JWX0, EC 2.8.1.-
  cytidine(32) in tRNA + S-sulfanyl-L-cysteinyl-[cysteine desulfurase] + AH2 + ATP => 2-thiocytidine(32) in tRNA + L-cysteinyl-[cysteine desulfurase] + A + AMP + diphosphate + H(+) [RHEA:57048]
  Cofactors: Mg(2+), [4Fe-4S] cluster
  Location: Cytoplasm
  Evidence for the pathway: by sequence model

Pathway: tRNA modification in Burkholderia pseudomallei (strain 1710b).
